Regulated operon: yocK
Species: Bacillus subtilis 168
Database: DBTBS 4.1

Genes
Genes Synonyms Direction Genome position Function COG ID
yocK
- 2097126..2097617 COG1734T

Operon evidence: Northern blotting (0.5 kb transcript)
Reference: Petersohn A, et al. (1999), Genbank AF027868

Promoters

Binding factor Regulation Location Absolute position Binding seq.(cis-element) Experimental evidence
SigB Promoter ND 2097629..2097678 CGATGTTTCCATGTTTGACAGAAGGCAAAACGGGAAACAGGATAGAAAGG Petersohn A, et al. (1999): NB 2D-gel HB

Terminator

Terminator sequence Absolute position Position from stop codon Free energy [kcal/mol] Downstream of
GCCAAGCAAGTACACCGATATTAGATGTACTTGCTTTTTTTGAAAAAAA
     >>>>>>>>>           <<<<<<<<<
2097088..2097116
10..38
-13.2
yocK
